Pathway figure: PI3K/Akt/mTOR signaling and its main components
Paper: PIK3CA Mutations as a Molecular Target for Hormone Receptor-Positive, HER2-Negative Metastatic Breast Cancer. Nicola Fusco, et al. Front Oncol. 2021;11:644737. PMC8027489, Figure 1
Candidate Homo sapiens genes, from OCR of the figure and alias matching: IRS1, JAK1, PTEN, PDK1, CENPO, TSC2, TSC1, MDM2, BAD, CDK2

Caption: Schematic representation of the PI3K/Akt/mTOR signaling and its main components. The PI3K pathway regulates diverse cellular processes, including protein synthesis, cell survival, proliferation, glucose metabolism, apoptosis, DNA repair, and genome stability. Akt-mediated phosphorylation inhibits the activity of the TSC1–TSC2 complex, also known as hamartin-tuberin. This is a critical step for the negative regulation of mTORC1, whose activity controls anabolic processes. Another important downregulation of Akt phosphorylation is toward BAD, while MDM2 activity is enhanced, promoting the degradation of the tumor-suppressor p53, which also plays a part in the P300-mediated cell apoptosis. Cell cycle regulation occurs through the stimulation of cyclins A and D and the inhibition of GSK3. The latter event is also responsible for increased glucose metabolism. PTEN is intimately involved in the regulation of these mechanisms through its substrate PIP3. Notably, the activity of PTEN in the cell nucleus that leads to cell survival control is related to the upregulation of key mediators, such as RAD51, CDNPC, and P300. RTK, receptor tyrosine kinase; CKR, chemokine receptor; GPCR, G protein-coupled receptor; IRS-1, insulin receptor substrate 1; PI3K, phosphatidylinositol-3 kinase; JAK1, Janus kinase 1; PIP3, phosphatidylinositol-3,4,5-trisphosphate; PDK1, pyruvate dehydrogenase lipoamide kinase isozyme 1; TSC, tuberous sclerosis complex; mTORC1, mammalian target of rapamycin complex 1; MDM2, mouse double minute 2 homolog; BAD, BCL2 associated agonist of cell death; GSK3, glycogen synthase kinase-3; CDK2, cyclin-dependent kinase 2; CDNPC, centromere protein C.
